Pathway figure: Transition of carbons in the synthesis of citrate from lactate reflects the prochiral nature of citrate in the TCA cycle (a symmetrical molecule that reacts asymmetrically)
Paper: Pathway Confirmation and Flux Analysis of Central Metabolic Pathways in Desulfovibrio vulgaris Hildenborough using Gas Chromatography-Mass Spectrometry and Fourier Transform-Ion Cyclotron Resonance Mass Spectrometry  . Yinjie Tang, et al. J Bacteriol. 2007 Feb;189(3):940-949. PMC1797301, F2
Text mining of the figure suggests these Homo sapiens genes: PTPN5

Caption: Transition of carbons in the synthesis of citrate from lactate reflects the prochiral nature of citrate in the TCA cycle (a symmetrical molecule that reacts asymmetrically). Oxaloacetate is the precursor of aspartic acid. 2-Oxoglutarate is the precursor of glutamate. The FT-ICR MS spectrum of glutamic acid confirms that the C-5 (#) originated from the C-4 of oxaloacetate and that the C-1 (^) of glutamic acid originated from the C-1 of acetyl-CoA.
